PEX1, peroxisome biogenesis protein 1 (Arabidopsis thaliana)
============================================================

Lipid-related gene in the LIPID MAPS Proteome Database (LMP010761). Gene ID 830746. UniProt Q9FNP1.

Synonyms: F8L15.15; peroxisome 1; PEX1
Alternate names: peroxisome biogenesis protein 1
Function: Involved in PTS1- and PTS2-dependent protein import into peroxisomes. May form heteromeric AAA ATPase complexes required for the import of proteins. {ECO:0000269 PubMed:17478547}.
Induction: By wounding and avirulent pathogen infection. Systemic induction by hydrogen peroxide. {ECO:0000269 PubMed:11118212}.
Similarity: Belongs to the AAA ATPase family. {ECO:0000305}.
Subcellular Location: Cytoplasm {ECO:0000250}.
Subunit: May form a AAA complex with PEX6. {ECO:0000250}.
Tissue Specificity: Mainly expressed in meristems and young developing leaves. Expressed in seedlings, roots, leaves, flowers, siliques and stems. Not detected in root tips. {ECO:0000269 PubMed:11118212, ECO:0000269 PubMed:15449020}.
KEGG pathways: Peroxisome
GO function: ATPase activity, coupled (IEA); ATP binding (IEA)
GO process: fatty acid beta-oxidation (IMP); protein import into peroxisome matrix (IMP)
GO component: peroxisomal membrane (IEA)
Domains: AAA+ ATPase domain; ATPase, AAA-type, conserved site; ATPase, AAA-type, core; Aspartate decarboxylase-like domain; CDC48 domain 2-like; P-loop containing nucleoside triphosphate hydrolase; Peroxisome biogenesis factor 1; Peroxisome biogenesis factor 1, N-terminal